Reactions and enzymes of one metabolic pathway
1. ATP + UMP = ADP + UDP
   enzyme: UMP/CMP kinase (EC 2.7.4.14) [Homo sapiens CMPK2, CMPK1; Mus musculus Cmpk2, Cmpk1; Saccharomyces cerevisiae S288C URA6; Arabidopsis thaliana UMK1, UMK2, UMK3]; UMP kinase (EC 2.7.4.22) [Escherichia coli K-12 pyrH; Arabidopsis thaliana PUMPKIN; Bacillus subtilis subsp. subtilis str. 168 pyrH]; (d)CMP kinase (EC 2.7.4.25) [Escherichia coli K-12 cmk; Bacillus subtilis subsp. subtilis str. 168 cmk]; nucleoside-phosphate kinase (EC 2.7.4.4) [Homo sapiens AK1, AK4, AK9; Mus musculus Ak1, Ak4, Ak9]; guanylate kinase (EC 2.7.4.8) [Homo sapiens GUK1; Mus musculus Guk1; Saccharomyces cerevisiae S288C GUK1; Escherichia coli K-12 gmk; Arabidopsis thaliana GK-1, GK-2, GK3; Bacillus subtilis subsp. subtilis str. 168 gmk]
   note: natural substrates
   ids: KEGG R00158; MetaCyc RXN-12002; SABIO-RK 201; BRENDA BR48071
2. ATP + UTP + L-Glutamine + H2O <=> ADP + Orthophosphate + CTP + L-Glutamate
   enzyme: CTP synthase (glutamine hydrolysing) (EC 6.3.4.2) [Homo sapiens CTPS1, CTPS2; Mus musculus Ctps1, Ctps2; Saccharomyces cerevisiae S288C URA7, URA8; Escherichia coli K-12 pyrG; Bacillus subtilis subsp. subtilis str. 168 pyrG]
   note: two-step reaction (see R00256+R00571); natural substrates
   ids: KEGG R00573; MetaCyc CTPSYN-RXN; SABIO-RK 459; BRENDA BR48389
3. ATP + UDP = ADP + UTP
   enzyme: nucleoside-diphosphate kinase (EC 2.7.4.6) [Homo sapiens CMPK2, AK1, AK4, AK5, AK7, AK8, AK9, CMPK1, NME6, NME1, NME2, NME3; Mus musculus Cmpk2, Ak1, Ak4, Ak5, Ak7, Ak8, Ak9, Cmpk1, Nme6, Nme1, Nme2, Nme3; Saccharomyces cerevisiae S288C YNK1; Escherichia coli K-12 ndk; Arabidopsis thaliana NDK1, NDPK2, NDPK3, NDK4, At1g17410; Bacillus subtilis subsp. subtilis str. 168 ndk]
   note: natural substrates
   ids: KEGG R00156; MetaCyc UDPKIN-RXN; SABIO-RK 199; BRENDA BS358242
Gene names in square brackets are Swiss-Prot proteins with that EC number.

Pathway: UTP and CTP de novo biosynthesis (MetaCyc pathway; reactions matched in BKMS-react)